Curated chemical-gene interactions, Comparative Toxicogenomics Database
Organism: Mus musculus

Effects on cell and tissue processes:
- the compound results in increased negative regulation of smooth muscle contraction, in Penis (PMID 21319174)
- Lidocaine inhibits the reaction [the compound results in increased negative regulation of smooth muscle contraction], in Penis (PMID 21319174)
- Nitric Oxide deficiency inhibits the reaction [the compound results in increased negative regulation of smooth muscle contraction], in Penis (PMID 21319174)
- the compound results in increased positive regulation of smooth muscle contraction, in Vas Deferens (PMID 21319174)
- Lidocaine inhibits the reaction [the compound results in increased positive regulation of smooth muscle contraction], in Vas Deferens (PMID 21319174)
- Phentolamine inhibits the reaction [the compound results in increased positive regulation of smooth muscle contraction], in Vas Deferens (PMID 21319174)

Compound: Cnidarian Venoms (MeSH D003064)
